Organism: Homo sapiens
Source: PhosphoSitePlus regulatory sites

Modified sites with a known effect (6):
- S314 phosphorylation: FQGRLRKsLPSLLRN | function: molecular association, regulation | protein binding: ARRB1 (induced); ARRB2 (induced) | PMID 12464600
- S317 phosphorylation: RLRKSLPsLLRNVLT | function: molecular association, regulation | protein binding: ARRB1 (induced); ARRB2 (induced) | PMID 12464600
- S327 phosphorylation: RNVLTEEsVVRESKS | function: molecular association, regulation; receptor desensitization, altered | protein binding: ARRB1 (induced); ARRB2 (induced) | note: induces translocation of beta-arrestin into the plasma membrane | PMID 12464600; 17145764
- S332 phosphorylation: EESVVREsKSFTRST | function: molecular association, regulation; receptor desensitization, altered | protein binding: ARRB1 (induced); ARRB2 (induced) | note: induces translocation of beta-arrestin into the plasma membrane | PMID 10636859; 12464600; 17145764
- S334 phosphorylation: SVVRESKsFTRSTVD | function: molecular association, regulation; receptor desensitization, altered | protein binding: ARRB1 (induced); ARRB2 (induced) | note: induces translocation of beta-arrestin to the plasma membrane | PMID 10636859; 12464600; 17145764
- S338 phosphorylation: ESKSFTRsTVDTMAQ | function: molecular association, regulation; receptor desensitization, altered | protein binding: ARRB1 (induced); ARRB2 (induced) | note: induces translocation of beta-arrestin into the plasma membrane | PMID 10636859; 12464600; 17145764

Protein: C5AR1 (complement C5a receptor 1)
Protein type: GPCR, family 1; Membrane protein, integral; Membrane protein, multi-pass; Receptor, GPCR
UniProt: P21730
